Sodium Dodecyl Sulfate
Equus caballus, Comparative Toxicogenomics Database, MeSH D012967

Interactions in context:
- Sodium Dodecyl Sulfate inhibits the reaction [[MB protein modified form co-treated with Arachidonic Acid] results in increased metabolism of Oxygen] (PMID 2498331)
- Sodium Dodecyl Sulfate inhibits the reaction [MB protein modified form results in increased oxidation of Arachidonic Acid] (PMID 2498331)
